Urea degradation in Prochlorococcus marinus subsp. pastoris (strain CCMP1986 / NIES-2087 / MED4)

Class: Nitrogen metabolism

Sub-pathway: CO(2) and NH(3) from urea (urease route)
Step 1 of 1: Urease subunit gamma, gene ureA (PMM0965), UniProt Q7V1B4, EC 3.5.1.5
  urea + 2 H2O + H(+) = hydrogencarbonate + 2 NH4(+) [RHEA:20557]
  Location: Cytoplasm
  Evidence for the pathway: by sequence model
Step 1 of 1: Urease subunit beta, gene ureB (PMM0964), UniProt Q7V1B5, EC 3.5.1.5
  urea + 2 H2O + H(+) = hydrogencarbonate + 2 NH4(+) [RHEA:20557]
  Location: Cytoplasm
  Evidence for the pathway: by sequence model
Step 1 of 1: Urease subunit alpha, gene ureC (PMM0963), UniProt Q7V1B6, EC 3.5.1.5
  urea + 2 H2O + H(+) = hydrogencarbonate + 2 NH4(+) [RHEA:20557]
  Cofactors: Ni cation
  Location: Cytoplasm
  Evidence for the pathway: by sequence model
